Pathway figure: C. elegans fatty acid synthesis pathway and FAT-2 desaturase
Paper: FORWARD GENETICS IN C. ELEGANS REVEALS GENETIC ADAPTATIONS TO POLYUNSATURATED FATTY ACID DEFICIENCY. Delaney Kaper, et al. bioRxiv. 2025 Jun 05;13(NA). PMC12157585, F1
Candidate Homo sapiens genes, from OCR of the figure and alias matching: FAT2, FAT1, FAT3, GLA, FAT4

Caption: (A) Simplified pathway of fatty acid synthesis and desaturation in C. elegans. Boxes indicate the name of the enzymes, FAT-2 desaturase is indicated in a red box. Fatty acids of which the synthesis is dependent on FAT-2 are indicated in red. Fatty acid abbreviations are as follow: palmitic acid (PA), palmitoleic acid (POA), vaccenic acid (VA), stearic acid (SA), oleic acid (OA), linoleic acid (LA), alpha-linolenic acid (ALA), gamma-linolenic acid (GLA), stearidonic acid (STA), dihomo-gamma-linolenic acid (DGLA), eicosatetraenoic acid (ETA), arachidonic acid (AA), and eicosapentaenoic acid (EPA). (B) AlphaFold2 predicted FAT-2 structure with the serine at position 101 indicated with a red arrow. (C) Same structure as in B, zoomed in and angled to show that the S101 position that is mutated to phenylalanine in the fat-2(wa17) allele lies in a loop connecting two alpha helices
